Proposed hypothesis for the effect of melittin on formation of osteoclast-like MNCs
Melittin inhibits osteoclast formation through the downregulation of the RANKL-RANK signaling pathway and the inhibition of interleukin-1β in murine macrophages. Jung-Yoon Choe, et al. Int J Mol Med. 2017 Mar;39(3):539-548. PMC5360391, Figure 6

Proposed hypothesis for the effect of melittin on formation of osteoclast-like MNCs. Stimulation of receptor activator of nuclear factor-κB ligand (RANKL) to macrophages activates an adaptor protein TNF receptor-associated factor-6 (TRAF6) in the cytoplasm, sequentially mediates induction of phosphorylation of mitogen-activated protein kinases (MAPKs) particularly ERK, together with activation of NF-κB. Expression of osteoclastogenic genes including TRAP, cathepsin K, matrix metalloproteinase-9 (MMP-9), and carbonic anhydrase II was induced through phosphorylation of c-Fos and nuclear factor of activated T cells cytoplasmic 1 (NFATc1) at the downstream in signal transduction of MAPK pathway. In addition, the stimulation of macrophages with RANKL induces an increase in interleukin-1β (IL-1β) expression, which may contribute to osteoclastogenesis. These signals are effectively inhibited by melittin targeting TRAF6 and IL-1β.

Candidate Homo sapiens genes, from OCR of the figure and alias matching: TRAF6, IL1B, NFATC1
